Curated chemical-gene interactions, Comparative Toxicogenomics Database (part 2 of 5)
Organism: Homo sapiens

- APCS protein binds to the compound (PMID 23896426)
- APEX1 gene polymorphism affects the susceptibility to the compound (PMID 22466227)
- APEX1 protein inhibits the reaction [the compound results in decreased activity of APEX1 protein] (PMID 17013835)
- APOA1 protein binds to the compound (PMID 23896426)
- APOA2 protein binds to the compound (PMID 23896426)
- [lead acetate results in increased abundance of the compound] promotes the reaction [APP protein binds to APP protein] (PMID 31843630)
- [lead acetate results in increased abundance of the compound] promotes the reaction [APP protein binds to APP protein modified form] (PMID 31843630)
- [lead acetate results in increased abundance of the compound] promotes the reaction [[APP protein co-treated with APP protein modified form] results in decreased expression of GAP43 protein] (PMID 31843630)
- [lead acetate results in increased abundance of the compound] promotes the reaction [[APP protein co-treated with APP protein modified form] results in decreased expression of SYP protein] (PMID 31843630)
- [lead acetate results in increased abundance of the compound] promotes the reaction [APP protein modified form binds to APP protein modified form] (PMID 31843630)
- [lead acetate results in increased abundance of the compound] promotes the reaction [APP protein modified form results in decreased expression of GAP43 protein] (PMID 31843630)
- [lead acetate results in increased abundance of the compound] promotes the reaction [APP protein modified form results in increased expression of BACE1 protein] (PMID 31843630)
- [lead acetate results in increased abundance of the compound] promotes the reaction [APP protein results in decreased expression of GAP43 protein] (PMID 31843630)
- [lead acetate results in increased abundance of the compound] promotes the reaction [APP protein results in decreased expression of SYP protein] (PMID 31843630)
- [lead acetate results in increased abundance of the compound] promotes the reaction [APP protein results in increased expression of BACE1 protein] (PMID 31843630)
- [[lead acetate results in increased abundance of the compound] which co-treated with APP protein modified form] results in decreased expression of SYP protein (PMID 31843630)
- [the compound co-treated with APP protein co-treated with APP protein modified form] results in increased expression of BACE1 protein (PMID 31843630)
- [the compound co-treated with APP protein modified form] results in increased abundance of 8-epi-prostaglandin F2alpha (PMID 22610977)
- [the compound co-treated with APP protein modified form] results in increased expression of PTGS2 protein (PMID 22610977)
- [the compound co-treated with APP protein modified form] results in increased expression of TP53 protein (PMID 22610977)
- [the compound co-treated with amyloid beta-protein (1-40) co-treated with amyloid beta-protein (25-35)] results in decreased expression of ARG1 mRNA (PMID 38700421)
- [the compound co-treated with amyloid beta-protein (1-40)] results in decreased expression of ARG1 mRNA (PMID 38700421)
- [the compound co-treated with amyloid beta-protein (1-40)] results in decreased expression of ARG1 protein (PMID 38700421)
- [the compound co-treated with amyloid beta-protein (25-35)] results in decreased expression of ARG1 mRNA (PMID 38700421)
- [lead acetate results in increased abundance of the compound] which results in increased expression of ATF4 mRNA (PMID 39547369)
- ATF5 protein affects the reaction [[lead acetate results in increased abundance of the compound] which results in increased expression of CLPP mRNA] (PMID 39547369)
- ATF5 protein affects the reaction [[lead acetate results in increased abundance of the compound] which results in increased expression of HSPD1 mRNA] (PMID 39547369)
- ATF5 protein affects the reaction [[lead acetate results in increased abundance of the compound] which results in increased expression of LONP1 mRNA] (PMID 39547369)
- ATF5 protein affects the reaction [[lead acetate results in increased abundance of the compound] which results in increased expression of LONP1 protein] (PMID 39547369)
- ATF5 protein affects the susceptibility to [lead acetate results in increased abundance of the compound] (PMID 39547369)
- ATF5 protein results in decreased susceptibility to [lead acetate results in increased abundance of the compound] (PMID 39547369)
- [lead acetate results in increased abundance of the compound] which results in increased expression of ATF5 mRNA (PMID 39547369)
- [lead acetate results in increased abundance of the compound] which results in increased expression of ATF5 protein (PMID 39547369)
- AZGP1 protein binds to the compound (PMID 23896426)
- [Metals, Heavy results in increased abundance of the compound] which results in increased secretion of B2M protein (PMID 39357351)
- [lead acetate results in increased abundance of the compound] which results in increased expression of BACE1 protein (PMID 31843630)
- MIR124-1 inhibits the reaction [the compound results in increased expression of BACE1 mRNA] (PMID 35426476)
- MIR124-1 inhibits the reaction [the compound results in increased expression of BACE1 protein] (PMID 35426476)
- BACH1 gene mutant form inhibits the reaction [[lead acetate results in increased abundance of the compound] which results in decreased expression of DLG1 protein] (PMID 36096218)
- BACH1 gene mutant form inhibits the reaction [[lead acetate results in increased abundance of the compound] which results in decreased expression of NDUFB8 protein] (PMID 36096218)
- BACH1 gene mutant form inhibits the reaction [[lead acetate results in increased abundance of the compound] which results in decreased expression of SDHB protein] (PMID 36096218)
- BACH1 gene mutant form inhibits the reaction [[lead acetate results in increased abundance of the compound] which results in decreased expression of SYN1 protein] (PMID 36096218)
- BACH1 gene mutant form inhibits the reaction [[lead acetate results in increased abundance of the compound] which results in decreased expression of UQCRC2 protein] (PMID 36096218)
- BACH1 gene mutant form results in decreased susceptibility to [lead acetate results in increased abundance of the compound] (PMID 36096218)
- Hemin inhibits the reaction [[lead acetate results in increased abundance of the compound] which results in increased expression of BACH1 protein] (PMID 36096218)
- [lead acetate results in increased abundance of the compound] which results in increased expression of BACH1 protein (PMID 36096218)
- [[amyloid beta-protein (1-40) co-treated with amyloid beta-protein (25-35)] co-treated with [lead acetate results in increased abundance of the compound]] results in increased expression of BAK1 protein (PMID 35300571)
- [[lead acetate results in increased abundance of the compound] which co-treated with amyloid beta-protein (25-35)] results in increased expression of BAK1 protein (PMID 35300571)
- [lead acetate results in increased abundance of the compound] which results in increased expression of BAK1 protein (PMID 35300571)
- [the compound co-treated with Cadmium co-treated with Mercury co-treated with Copper co-treated with Zinc co-treated with Manganese co-treated with Chromium co-treated with Nickel] results in increased expression of BAX protein (PMID 29115570)
- [lead nitrate results in increased abundance of the compound] which results in increased expression of BAX mRNA (PMID 30738203)
- Luteolin affects the reaction [[the compound co-treated with Cadmium co-treated with Mercury co-treated with Copper co-treated with Zinc co-treated with Manganese co-treated with Chromium co-treated with Nickel] results in increased expression of BAX protein] (PMID 29115570)
- titanium dioxide inhibits the reaction [[lead nitrate results in increased abundance of the compound] which results in decreased expression of BAX mRNA] (PMID 30738203)
- titanium dioxide inhibits the reaction [[lead nitrate results in increased abundance of the compound] which results in increased expression of BAX mRNA] (PMID 30738203)
- [lead nitrate results in increased abundance of the compound] which results in decreased expression of BCL2 mRNA (PMID 30738203)
- C3 protein binds to the compound (PMID 23896426)
- CALML5 protein binds to the compound (PMID 23896426)
- CASK mutant form results in increased susceptibility to the compound (PMID 37386098)
- CASP14 protein binds to the compound (PMID 23896426)
- [[amyloid beta-protein (1-40) co-treated with amyloid beta-protein (25-35)] co-treated with [lead acetate results in increased abundance of the compound]] results in increased cleavage of CASP3 protein (PMID 35300571)
- [lead acetate results in increased abundance of the compound] which results in increased cleavage of CASP3 protein (PMID 35300571)
- [the compound co-treated with Cadmium co-treated with Mercury co-treated with Copper co-treated with Zinc co-treated with Manganese co-treated with Chromium co-treated with Nickel] results in increased cleavage of CASP3 protein (PMID 29115570)
- [lead nitrate results in increased abundance of the compound] which results in increased activity of CASP3 protein (PMID 30738203)
- [lead nitrate results in increased abundance of the compound] which results in increased expression of CASP3 mRNA (PMID 30738203)
- Luteolin inhibits the reaction [[the compound co-treated with Cadmium co-treated with Mercury co-treated with Copper co-treated with Zinc co-treated with Manganese co-treated with Chromium co-treated with Nickel] results in increased cleavage of CASP3 protein] (PMID 29115570)
- titanium dioxide inhibits the reaction [[lead nitrate results in increased abundance of the compound] which results in increased activity of CASP3 protein] (PMID 30738203)
- titanium dioxide inhibits the reaction [[lead nitrate results in increased abundance of the compound] which results in increased expression of CASP3 mRNA] (PMID 30738203)
- [the compound co-treated with Cadmium co-treated with Mercury co-treated with Copper co-treated with Zinc co-treated with Manganese co-treated with Chromium co-treated with Nickel] results in increased cleavage of CASP9 protein (PMID 29115570)
- [lead nitrate results in increased abundance of the compound] which results in increased activity of CASP9 protein (PMID 30738203)
- [lead nitrate results in increased abundance of the compound] which results in increased expression of CASP9 mRNA (PMID 30738203)
- Luteolin inhibits the reaction [[the compound co-treated with Cadmium co-treated with Mercury co-treated with Copper co-treated with Zinc co-treated with Manganese co-treated with Chromium co-treated with Nickel] results in increased cleavage of CASP9 protein] (PMID 29115570)
- titanium dioxide inhibits the reaction [[lead nitrate results in increased abundance of the compound] which results in increased activity of CASP9 protein] (PMID 30738203)
- titanium dioxide inhibits the reaction [[lead nitrate results in increased abundance of the compound] which results in increased expression of CASP9 mRNA] (PMID 30738203)
- Ascorbic Acid inhibits the reaction [[lead acetate results in increased abundance of the compound] which results in decreased activity of CAT protein] (PMID 31610155)
- Ascorbic Acid inhibits the reaction [[lead acetate results in increased abundance of the compound] which results in decreased expression of CAT mRNA] (PMID 31610155)
- [Ethanol co-treated with the compound] results in decreased expression of and results in decreased activity of CAT protein (PMID 37142061)
- [lead acetate results in increased abundance of the compound] which results in decreased activity of CAT protein (PMID 31610155)
- [lead acetate results in increased abundance of the compound] which results in decreased expression of CAT mRNA (PMID 31610155)
- [lead nitrate results in increased abundance of the compound] which results in decreased activity of CAT protein (PMID 30738203)
- the compound results in decreased expression of and results in decreased activity of CAT protein (PMID 37142061)
- Rosmarinic Acid inhibits the reaction [[lead acetate results in increased abundance of the compound] which results in decreased activity of CAT protein] (PMID 31610155)
- Rosmarinic Acid inhibits the reaction [[lead acetate results in increased abundance of the compound] which results in decreased expression of CAT mRNA] (PMID 31610155)
- titanium dioxide inhibits the reaction [[lead nitrate results in increased abundance of the compound] which results in decreased activity of CAT protein] (PMID 30738203)
- [the compound co-treated with IFNG protein] results in decreased expression of CD70 protein (PMID 37436718)
- [lead acetate results in increased abundance of the compound] which results in increased expression of CLPP mRNA (PMID 39547369)
- [lead acetate results in increased abundance of the compound] which results in increased expression of CLPP protein (PMID 39547369)
- CP protein binds to the compound (PMID 23896426)
- the compound binds to and results in decreased activity of CP protein (PMID 15703452)
- [GSTM1 gene mutant form co-treated with GSTT1 gene mutant form] promotes the reaction [the compound results in increased expression of CRP protein] (PMID 23484121)
- GSTM1 gene mutant form promotes the reaction [the compound results in increased expression of CRP protein] (PMID 23484121)
- GSTP1 gene polymorphism affects the reaction [the compound results in increased expression of CRP protein] (PMID 23484121)
- GSTT1 gene mutant form promotes the reaction [the compound results in increased expression of CRP protein] (PMID 23484121)
- [Metals, Heavy results in increased abundance of the compound] which results in increased secretion of CST3 protein (PMID 39357351)
- CSTA protein binds to the compound (PMID 23896426)
- 2-(2-amino-3-methoxyphenyl)-4H-1-benzopyran-4-one inhibits the reaction [the compound results in increased expression of CXCL8 mRNA] (PMID 24106166)
- 4-((3-bromophenyl)amino)-6,7-dimethoxyquinazoline inhibits the reaction [the compound results in increased expression of CXCL8 mRNA] (PMID 24106166)
- [lead nitrate results in increased abundance of the compound] which results in increased secretion of CXCL8 protein (PMID 39579145)
- the compound results in increased expression of and results in increased secretion of CXCL8 protein (PMID 24709140)
- RTKI cpd inhibits the reaction [the compound results in increased expression of CXCL8 mRNA] (PMID 24106166)
- [[amyloid beta-protein (1-40) co-treated with amyloid beta-protein (25-35)] co-treated with [lead acetate results in increased abundance of the compound]] affects the expression of CYCS protein (PMID 35300571)
- [lead acetate results in increased abundance of the compound] which affects the expression of CYCS protein (PMID 35300571)
- [[lead acetate results in increased abundance of the compound] which co-treated with amyloid beta-protein (1-40)] affects the expression of CYCS protein (PMID 35300571)
- [[lead acetate results in increased abundance of the compound] which co-treated with amyloid beta-protein (25-35)] affects the expression of CYCS protein (PMID 35300571)
- Hemin inhibits the reaction [the compound inhibits the reaction [Tetrachlorodibenzodioxin results in increased activity of CYP1A1 protein]] (PMID 22120038)
- HMOX1 mutant form inhibits the reaction [the compound inhibits the reaction [Tetrachlorodibenzodioxin results in increased activity of CYP1A1 protein]] (PMID 22120038)
- the compound inhibits the reaction [Tetrachlorodibenzodioxin results in increased expression of and results in increased activity of CYP1A1 protein] (PMID 22120038)
- the compound inhibits the reaction [Tetrachlorodibenzodioxin results in increased expression of CYP1A1 mRNA] (PMID 22120038)
- tin mesoporphyrin inhibits the reaction [the compound inhibits the reaction [Tetrachlorodibenzodioxin results in increased activity of CYP1A1 protein]] (PMID 22120038)
- DCD protein binds to the compound (PMID 23896426)
- [lead acetate results in increased abundance of the compound] which results in increased expression of DDIT3 mRNA (PMID 39547369)
- Hemin inhibits the reaction [[lead acetate results in increased abundance of the compound] which results in decreased expression of DLG1 protein] (PMID 36096218)
- [lead acetate results in increased abundance of the compound] which results in decreased expression of DLG1 protein (PMID 36096218)
- DRD2 gene polymorphism results in increased susceptibility to the compound (PMID 21205584)
- DSG1 protein binds to the compound (PMID 23896426)
- DSP protein binds to the compound (PMID 23896426)
- F2 protein binds to the compound (PMID 23896426)
- FABP5 protein binds to the compound (PMID 23896426)
- [lead acetate results in increased abundance of the compound] which results in decreased expression of GAP43 protein (PMID 31843630)
- GAPDH protein binds to the compound (PMID 23896426)
- GC protein binds to the compound (PMID 23896426)
- [[lead acetate results in increased abundance of the compound] which co-treated with Rutin] results in increased expression of GCLC mRNA (PMID 39032614)
- GCLM gene polymorphism affects the abundance of the compound (PMID 25728017)
- N,N'-Bis(2-mercaptoethyl)isophthalamide inhibits the reaction [the compound results in increased expression of GFAP protein] (PMID 34165617)
- Ascorbic Acid inhibits the reaction [[lead acetate results in increased abundance of the compound] which results in decreased expression of GPX1 mRNA] (PMID 31610155)
- [lead acetate results in increased abundance of the compound] which results in decreased expression of GPX1 mRNA (PMID 31610155)
- Rosmarinic Acid inhibits the reaction [[lead acetate results in increased abundance of the compound] which results in decreased expression of GPX1 mRNA] (PMID 31610155)
- [GSTM1 gene mutant form co-treated with GSTT1 gene mutant form] results in increased susceptibility to the compound (PMID 23484121)
- GSTM1 gene mutant form results in increased susceptibility to the compound (PMID 23484121)
- Ascorbic Acid inhibits the reaction [[lead acetate results in increased abundance of the compound] which results in decreased expression of GSTO1 mRNA] (PMID 31610155)
- [lead acetate results in increased abundance of the compound] which results in decreased expression of GSTO1 mRNA (PMID 31610155)
- Rosmarinic Acid inhibits the reaction [[lead acetate results in increased abundance of the compound] which results in decreased expression of GSTO1 mRNA] (PMID 31610155)
- GSTP1 gene polymorphism affects the susceptibility to the compound (PMID 23484121)
- GSTP1 protein polymorphism affects the susceptibility to the compound (PMID 23958642)
- GSTT1 gene mutant form results in increased susceptibility to the compound (PMID 23484121)
- GSTT1 gene polymorphism affects the abundance of the compound (PMID 25728017)
- [lead acetate results in increased abundance of the compound] which results in increased phosphorylation of H2AX protein (PMID 31874198)
- PPIF protein affects the reaction [[lead acetate results in increased abundance of the compound] which results in increased phosphorylation of H2AX protein] (PMID 31874198)
- HBB protein binds to the compound (PMID 23896426)
- Calcium affects the reaction [HECTD4 gene SNP affects the abundance of the compound] (PMID 28212632)
- HECTD4 gene SNP affects the abundance of the compound (PMID 28212632)
- HFE gene polymorphism affects the susceptibility to the compound (PMID 19165391, 25963508)
- HFE protein polymorphism results in increased susceptibility to the compound (PMID 20478760)
- Ascorbic Acid promotes the reaction [[lead acetate results in increased abundance of the compound] which results in increased expression of HMOX1 mRNA] (PMID 31610155)
- HMOX1 gene polymorphism affects the susceptibility to the compound (PMID 19165391)
- [[lead acetate results in increased abundance of the compound] which co-treated with Rutin] results in increased expression of HMOX1 protein (PMID 39032614)
- [lead acetate results in increased abundance of the compound] which results in increased expression of HMOX1 mRNA (PMID 31610155, 39032614)
- [lead acetate results in increased abundance of the compound] which results in increased expression of HMOX1 protein (PMID 39032614)
- Rosmarinic Acid inhibits the reaction [[lead acetate results in increased abundance of the compound] which results in increased expression of HMOX1 mRNA] (PMID 31610155)
- Rutin promotes the reaction [[lead acetate results in increased abundance of the compound] which results in increased expression of HMOX1 mRNA] (PMID 39032614)
- HP protein binds to the compound (PMID 23896426)
- HPX protein binds to the compound (PMID 23896426)
- HRG protein binds to the compound (PMID 23896426)
- HRNR protein binds to the compound (PMID 23896426)
- [lead acetate results in increased abundance of the compound] which results in increased expression of HSPA1A mRNA (PMID 39547369)
- [lead acetate results in increased abundance of the compound] which results in increased expression of HSPD1 mRNA (PMID 39547369)
- the compound inhibits the reaction [IGF1 protein results in increased activity of MTR protein] (PMID 14745455)
- IGH protein binds to the compound (PMID 23896426)
- IGHA1 protein binds to the compound (PMID 23896426)
- IGHG4 protein binds to the compound (PMID 23896426)
- IGHM protein binds to the compound (PMID 23896426)
- IGKV3-20 protein binds to the compound (PMID 23896426)
- IGKV3D-15 protein binds to the compound (PMID 23896426)
- [[lead acetate results in increased abundance of the compound] which co-treated with Rutin] results in increased expression of IL10 mRNA (PMID 39032614)
- [[lead acetate results in increased abundance of the compound] which co-treated with Rutin] results in increased expression of IL10 protein (PMID 39032614)
- NFE2L2 protein affects the reaction [[[lead acetate results in increased abundance of the compound] which co-treated with Rutin] results in increased expression of IL10 mRNA] (PMID 39032614)
- NFE2L2 protein affects the reaction [[[lead acetate results in increased abundance of the compound] which co-treated with Rutin] results in increased expression of IL10 protein] (PMID 39032614)
- [lead acetate results in increased abundance of the compound] which results in increased expression of IL1B mRNA (PMID 39032614)
- [lead acetate results in increased abundance of the compound] which results in increased expression of IL1B protein (PMID 39032614)
- NFE2L2 protein affects the reaction [Rutin inhibits the reaction [[lead acetate results in increased abundance of the compound] which results in increased expression of IL1B mRNA]] (PMID 39032614)
- NFE2L2 protein affects the reaction [Rutin inhibits the reaction [[lead acetate results in increased abundance of the compound] which results in increased expression of IL1B protein]] (PMID 39032614)
- N,N'-Bis(2-mercaptoethyl)isophthalamide inhibits the reaction [the compound results in increased expression of IL1B protein] (PMID 34165617)
- Rutin inhibits the reaction [[lead acetate results in increased abundance of the compound] which results in increased expression of IL1B mRNA] (PMID 39032614)
- Rutin inhibits the reaction [[lead acetate results in increased abundance of the compound] which results in increased expression of IL1B protein] (PMID 39032614)
- [lead acetate results in increased abundance of the compound] which results in increased expression of IL6 mRNA (PMID 39032614)
- ITIH4 protein binds to the compound (PMID 23896426)
- JCHAIN protein binds to the compound (PMID 23896426)
- JUP protein binds to the compound (PMID 23896426)
- Ascorbic Acid inhibits the reaction [[lead acetate results in increased abundance of the compound] which results in increased expression of KEAP1 protein] (PMID 31610155)
- [lead acetate results in increased abundance of the compound] which results in increased expression of KEAP1 protein (PMID 31610155)
- Rosmarinic Acid inhibits the reaction [[lead acetate results in increased abundance of the compound] which results in increased expression of KEAP1 protein] (PMID 31610155)
- KNG1 protein binds to the compound (PMID 23896426)
- KRT1 protein binds to the compound (PMID 23896426)
- KRT10 protein binds to the compound (PMID 23896426)
- KRT14 protein binds to the compound (PMID 23896426)
- KRT15 protein binds to the compound (PMID 23896426)
- KRT16 protein binds to the compound (PMID 23896426)
- KRT17 protein binds to the compound (PMID 23896426)
- KRT2 protein binds to the compound (PMID 23896426)
- KRT5 protein binds to the compound (PMID 23896426)
- KRT6B protein binds to the compound (PMID 23896426)
- KRT6C protein binds to the compound (PMID 23896426)
- KRT9 protein binds to the compound (PMID 23896426)
- the compound results in decreased expression of and results in decreased secretion of LEP protein (PMID 24709140)
- LIG4 gene polymorphism affects the susceptibility to the compound (PMID 22466227)
- [lead acetate results in increased abundance of the compound] which results in increased expression of LONP1 mRNA (PMID 39547369)
- [lead acetate results in increased abundance of the compound] which results in increased expression of LONP1 protein (PMID 39547369)
- [lead nitrate results in increased abundance of the compound] which results in increased expression of MAP1LC3B protein (PMID 39579145)
- 2-(2-amino-3-methoxyphenyl)-4H-1-benzopyran-4-one inhibits the reaction [the compound results in increased phosphorylation of MAPK1 protein] (PMID 24106166)
- 4-((3-bromophenyl)amino)-6,7-dimethoxyquinazoline inhibits the reaction [the compound results in increased phosphorylation of MAPK1 protein] (PMID 24106166)
- RTKI cpd inhibits the reaction [the compound results in increased phosphorylation of MAPK1 protein] (PMID 24106166)
- 2-(2-amino-3-methoxyphenyl)-4H-1-benzopyran-4-one inhibits the reaction [the compound results in increased phosphorylation of MAPK3 protein] (PMID 24106166)
- 4-((3-bromophenyl)amino)-6,7-dimethoxyquinazoline inhibits the reaction [the compound results in increased phosphorylation of MAPK3 protein] (PMID 24106166)
- RTKI cpd inhibits the reaction [the compound results in increased phosphorylation of MAPK3 protein] (PMID 24106166)
- [lead acetate results in increased abundance of the compound] which results in increased expression of MBP mRNA (PMID 32458983)
- MCU protein results in decreased susceptibility to the compound (PMID 24881885)
- [Air Pollutants, Occupational results in increased abundance of the compound] which results in increased expression of MIR196B mRNA (PMID 27506416)
- [Air Pollutants results in increased abundance of the compound] which results in increased expression of MIR4516 mRNA (PMID 27329587)
- the compound inhibits the reaction [[Progesterone co-treated with Estrogens] results in decreased expression of MKI67 protein] (PMID 32004626)
- the compound results in decreased expression of and results in decreased activity of MME protein (PMID 21315759)
- [the compound co-treated with amyloid beta-protein (1-40) co-treated with amyloid beta-protein (25-35)] results in decreased expression of MRC1 mRNA (PMID 38700421)
- [the compound co-treated with amyloid beta-protein (1-40) co-treated with amyloid beta-protein (25-35)] results in decreased expression of MRC1 protein (PMID 38700421)
- [the compound co-treated with amyloid beta-protein (1-40)] results in decreased expression of MRC1 mRNA (PMID 38700421)
- [the compound co-treated with amyloid beta-protein (1-40)] results in decreased expression of MRC1 protein (PMID 38700421)
- [the compound co-treated with amyloid beta-protein (25-35)] results in decreased expression of MRC1 mRNA (PMID 38700421)
- [the compound co-treated with amyloid beta-protein (25-35)] results in decreased expression of MRC1 protein (PMID 38700421)
- MT1A gene SNP results in increased susceptibility to the compound (PMID 32340109)
- [Chromium co-treated with Cadmium co-treated with the compound] results in increased expression of MT2A mRNA (PMID 11032763)
- MT2A gene SNP affects the abundance of the compound (PMID 22005883)
- MT2A gene SNP results in increased susceptibility to the compound (PMID 32340109)
- MT4 gene SNP affects the susceptibility to the compound (PMID 19921116)
- the compound inhibits the reaction [[Hydroxocobalamin co-treated with S-Adenosylmethionine] results in increased activity of MTR protein alternative form] (PMID 26989453)
- the compound inhibits the reaction [mecobalamin results in increased activity of MTR protein alternative form] (PMID 26989453)
- MUTYH gene polymorphism affects the susceptibility to the compound (PMID 22466227)

Compound: Lead (MeSH D007854)
